Methyltestosterone
Pimephales promelas, Comparative Toxicogenomics Database, MeSH D008777

Interactions in context:
- Methyltestosterone affects the reaction [Estradiol binds to ER protein] (PMID 16398133)
